Organism: Symbiobacterium thermophilum (strain DSM 24528 / JCM 14929 / IAM 14863 / T)

Sub-pathway: sulfite from sulfate
Step 1 of 3: Sulfate adenylyltransferase, gene sat (STH1143), UniProt Q67QB5, EC 2.7.7.4
  sulfate + ATP + H(+) = adenosine 5'-phosphosulfate + diphosphate [RHEA:18133]
  Evidence for the pathway: by sequence model

Pathway: hydrogen sulfide biosynthesis (sulfur metabolism) in Symbiobacterium thermophilum (strain DSM 24528 / JCM 14929 / IAM 14863 / T).
